Organism: Bos taurus
Type: enzyme
EC: 2.1.1.37
General function: Replication, recombination and repair
Specific function: Methylates CpG residues. Preferentially methylates hemimethylated DNA. Associates with DNA replication sites in S phase maintaining the methylation pattern in the newly synthesized strand, that is essential for epigenetic inheritance. Associates with chromatin during G2 and M phases to maintain DNA methylation independently of replication. It is responsible for maintaining methylation patterns established in development. DNA methylation is coordinated with methylation of histones. Mediates transcriptional repression by direct binding to HDAC2. In association with DNMT3B and via the recruitment of CTCFL/BORIS, involved in activation of BAG1 gene expression by modulating dimethylation of promoter histone H3 at H3K4 and H3K9. Probably forms a corepressor complex required for activated KRAS-mediated promoter hypermethylation and transcriptional silencing of tumor suppressor genes (TSGs) or other tumor-related genes in colorectal cancer (CRC) cells. Also required to maintain a transcriptionally repressive state of genes in undifferentiated embryonic stem cells (ESCs). Associates at promoter regions of tumor suppressor genes (TSGs) leading to their gene silencing. Promotes tumor growth.

## Reactions
S-Adenosylmethionine + Glycine => S-Adenosylhomocysteine + Sarcosine

## Associated metabolites
S-Adenosylmethionine; 5-Methylcytosine

Protein: DNA (cytosine-5)-methyltransferase 1 (gene DNMT1, UniProt Q24K09, BMDBP00407, locus 7q15)